MNXR198469: reaction in the MetaNetX namespace

Reaction: 8-demethyl-8-formylriboflavin 5'-phosphate (MNXM1364564) + Acceptor (MNXM8975) + H2O (WATER) = 8-carboxy-8-demethylriboflavin 5'-phosphate (MNXM1364566) + a reduced two electron carrier (MNXM36)
Not balanced or not checked.
Compounds:
- 8-demethyl-8-formylriboflavin 5'-phosphate (MNXM1364564; chebi:139570), C17H16N4O10P, charge -3, SMILES CC1=CC2=C(C=C1C=O)N(C[C@H](O)[C@H](O)[C@H](O)COP(=O)([O-])[O-])C1=NC(=O)[N-]C(=O)C1=N2
- Acceptor (MNXM8975; keggC:C00028)
- H2O (WATER; mnx:WATER), H2O, charge 0, SMILES [H]O[H]
- 8-carboxy-8-demethylriboflavin 5'-phosphate (MNXM1364566; chebi:139571), C17H15N4O11P, charge -4, SMILES CC1=CC2=C(C=C1C(=O)[O-])N(C[C@H](O)[C@H](O)[C@H](O)COP(=O)([O-])[O-])C1=NC(=O)[N-]C(=O)C1=N2
- a reduced two electron carrier (MNXM36; metacycM:Donor-H2), H4*, charge 0, SMILES [H][*]([H])([H])[H]

The same reaction in each source database:
- MetaCyc RXN-18508: 8-demethyl-8-formylriboflavin 5'-phosphate + H2O + an oxidized electron carrier => 8-carboxy-8-demethylriboflavin 5'-phosphate + a reduced two electron carrier + H+
